ASFV life cycle and reported inhibitors targeting key stages of infection
Mechanistic insights and therapeutic advances in antiviral strategies against African swine fever virus. Huihan Shao, et al. Acta Pharm Sin B. 2026 May;16(5). PMC13198240, F1

The ASFV life cycle and reported inhibitors targeting key stages of infection. Upon entering host cells via multiple pathways, ASFV particles are transported along microtubules to perinuclear viral factories. Acidification in late endosomes triggers capsid disassembly and uncoating, releasing the viral core into the cytoplasm. The viral genome then replicates within the perinuclear factory, and mature virus particles are assembled using modified endoplasmic reticulum membranes. These particles are subsequently released through budding or apoptotic body-mediated processes. The antiviral compounds indicated in the figure target critical stages of the viral lifecycle, including entry, trafficking, replication, assembly, and modulation of host immune responses. For clarity, the compounds are numbered in the Figure, with their corresponding details outlined in Table 1, Table 2 Figure was created in BioRender. Li, Q. (2025), https://BioRender.com/110b9qq
